Polypeptide chain elongation in Staphylococcus aureus (strain Mu3 / ATCC 700698)

Class: Protein biosynthesis

Member: Elongation factor P, gene efp (SAHV_1516), UniProt A7X2Q9
  Location: Cytoplasm
  Function: Involved in peptide bond synthesis. Stimulates efficient translation and peptide-bond synthesis on native or reconstituted 70S ribosomes in vitro. Probably functions indirectly by altering the affinity of the ribosome for aminoacyl-tRNA, thus increasing their reactivity as acceptors for peptidyl transferase.
  Evidence for the pathway: by sequence model
